Regulon: Caur_3448 regulon
Species: Roseiflexus sp. RS-1
Database: RegPrecise 3
Biological process: Sugar utilization
Regulator family: LacI
Regulator locus tag: RoseRS_0524
Regulog: Caur_3448 - Chloroflexia
Regulator type: Transcription factor
Regulation mode: repressor
Size: 2 genes in 1 operons
Method: comparative genomics reconstruction; positions are relative to the first gene's start codon

Regulated operons:
- Caur_3448-ggtA. Sites: CCGCTTAATCGTTTCACCGC at -34 (score 5.8); CCGCTTAATCGTTTCACCAT at -18 (score 5.3). Genes: Caur_3448 (RoseRS_0524): Hypothetical sugar utilization transcriptional regulator , LacI family; ggtA (RoseRS_0525): Multiple sugar ABC transporter, ATP-binding protein, orthologs of ggtA-Synechocystis.
